LPS lipid A biosynthesis in Phocaeicola vulgatus (strain ATCC 8482 / DSM 1447 / JCM 5826 / CCUG 4940 / NBRC 14291 / NCTC 11154) (Bacteroides vulgatus)

Class: Bacterial outer membrane biogenesis

Member: UDP-3-O-acylglucosamine N-acyltransferase, gene lpxD (BVU_0097), UniProt A6KWL3, EC 2.3.1.191
  a UDP-3-O-[(3R)-3-hydroxyacyl]-alpha-D-glucosamine + a (3R)-hydroxyacyl-[ACP] = a UDP-2-N,3-O-bis[(3R)-3-hydroxyacyl]-alpha-D-glucosamine + holo-[ACP] + H(+) [RHEA:53836]
  Evidence for the pathway: by sequence model
